Reaction: D-glucuronate (MNXM1105765) + H(+) (MNXM1) + 4-nitrophenol (MNXM526) = 4-nitrophenyl-alpha-D-glucuronide (MNXM168787) + H2O (WATER)
Mass and charge balanced.
Compounds:
- D-glucuronate (MNXM1105765; chebi:58720), C6H9O7, charge -1, SMILES O=C([O-])[C@H]1OC(O)[C@H](O)[C@@H](O)[C@@H]1O
- H(+) (MNXM1; mnx:PROTON), H, charge 1, SMILES [H+]
- 4-nitrophenol (MNXM526; chebi:57917), C6H4NO3, charge -1, SMILES O=[N+]([O-])C1=CC=C([O-])C=C1
- 4-nitrophenyl-alpha-D-glucuronide (MNXM168787; metacycM:CPD-15240), C12H12NO9, charge -1, SMILES O=C([O-])[C@H]1O[C@H](OC2=CC=C([N+](=O)[O-])C=C2)[C@H](O)[C@@H](O)[C@@H]1O
- H2O (WATER; mnx:WATER), H2O, charge 0, SMILES [H]O[H]

The same reaction in each source database:
- MetaCyc: 4-nitrophenyl-alpha-D-glucuronide + H2O => D-glucopyranuronate + 4-nitrophenol + H+
- ModelSEED: H2O + 4-nitrophenyl-alpha-D-glucuronide = Glucuronate + PNP

Names: alpha-glucuronidase
EC numbers: 3.2.1.139 (alpha-glucuronidase)
Source identifiers: MetaCyc RXN-14370, ModelSEED rxn41749
MetaNetX MNXR118643
